Pathway figure: Mitochondrial phosphoenolpyruvate carboxykinase (PEPCK-M) and serine biosynthetic pathway genes are co-ordinately increased during anabolic agent-induced skeletal muscle growth
Paper: Mitochondrial phosphoenolpyruvate carboxykinase (PEPCK-M) and serine biosynthetic pathway genes are co-ordinately increased during anabolic agent-induced skeletal muscle growth. D. M. Brown, et al. Sci Rep. 2016;6:28693. PMC4923900, Figure 6

Caption: Bold black arrows indicate enzymes that were up-regulated at the mRNA (Pck2, Phgdh, Psat1, Psph) and/or protein level (PEPCK-M and PHGDH) by beta-adrenergic agonist treatment.
